# LMOD1
Organism: Homo sapiens
Identifier: P29536
Protein name: Leiomodin-1

Regulation collected from pathway and interaction resources:
AR (Androgen receptor) regulates transcription of LMOD1 [HTRIdb; PMID 20610535]
ESR1 (Estrogen receptor) regulates transcription of LMOD1 [HTRIdb; PMID 18414489]

Intercellular roles and location: intracellular